Formoterol
KEGG compound C07805

[Properties]
* Formula: C19H24N2O4
* Exact mass: 344.1736
* Mol weight: 344.40

[Comment]
* Same as: D07990

[Cross-references]
* CAS: 73573-87-2
* PubChem: 10007
* ChEBI: 5147 63082
* NIKKAJI: J252.815K
